Reactions with no subsystem in an organism that the file does not name (part 1 of 2)
Subsystem of Published model S_coilicolor_fixed, a genome-scale metabolic model of an organism that the file does not name. It holds 745 reactions.

1. glucokinase-bglc (2)
   ATP + bGLC <-> ADP + bGLC6P  (cytosol)

2. Glucose-6-phosphate isomerase 2 (5)
   bGLC6P <-> GLC6P  (cytosol)

3. glucokinase-glc (1)
   ATP + beta-D-Glucose <-> ADP + GLC6P  (cytosol)

4. Phosphoglucomutase g1p (3)
   GLC1P <-> GLC6P  (cytosol)

5. Glucose-6-phosphate isomerase 1 (4)
   GLC6P <-> F6P  (cytosol)

6. Glucose-6-phosphate isomerase 3 (6)
   bGLC6P <-> F6P  (cytosol)

7. 6-phosphofructokinase (7)
   ATP + F6P <-> ADP + F16DP  (cytosol)

8. Fructose-bisphosphatase (8)
   F16DP + H2O <-> F6P + PI  (cytosol)

9. Transaldolase (61)
   Glyceraldehyde3-phosphate + SHEPTP <-> ERY4P + F6P  (cytosol)

10. fructose-bisphosphate aldolase 2 (58)
   ERY4P + Glyceraldehyde3-phosphate <-> S17BP  (cytosol)

11. Phosphoric-monoester hydrolases (59)
   S17BP + H2O <-> PI + SHEPTP  (cytosol)

12. Transketolase (60)
   R5P + XYL5P <-> Glyceraldehyde3-phosphate + SHEPTP  (cytosol)

13. Fructose-bisphosphate aldolase (9)
   F16DP <-> DHAP + Glyceraldehyde3-phosphate  (cytosol)

14. rhamnulose-1-phosphate aldolase (84)
   RHAMN1P <-> DHAP + LACTAL  (cytosol)

15. Triosephosphate isomerase (94)
   Glyceraldehyde3-phosphate <-> DHAP  (cytosol)

16. quinolinate synthetase (484)
   DHAP + Iminoaspartate <-> PI + Quinolinate + 2 H2O  (cytosol)

17. Nicotinate-nucleotide pyrophosphorylase (carboxylating) (483)
   H + PRPP + Quinolinate <-> CO2 + NTNUC + PPi  (cytosol)

18. Nicotinate phosphoribosyltransferase (479)
   NAC + PRPP <-> NTNUC + PPi  (cytosol)

19. Nicotinate D-ribonucleotide phosphohydrolase (480)
   NTNUCS + PI <-> NTNUC + H2O  (cytosol)

20. Deamino-NAD+ nucleotidohydrolase (481)
   DEAMIDONAD + H2O <-> AMP + NTNUC  (cytosol)

21. Nicotinate-nucleotide adenylyltransferase (482)
   ATP + NTNUC <-> DEAMIDONAD + PPi  (cytosol)

22. NAD(+) synthetase (glutamine-hydrolysing) (489)
   ATP + DEAMIDONAD + L-Glutamine + H2O <-> AMP + L-Glutamate + NAD + PPi  (cytosol)

23. carbamoylphosphate synthetase large chain/carbamoyl-phosphate synthase, pyrimidine-specific, small chain (130)
   2 ATP + L-Glutamine + H2CO3 + H + H2O <-> 2 ADP + CARBAMOYLP + L-Glutamate + PI  (cytosol)

24. Aspartate carbamoyltransferase (131)
   ASP + CARBAMOYLP <-> CARBAMYULASP + PI  (cytosol)

25. Dihydroorotase (132)
   CARBAMYULASP <-> DIHOROT + H2O  (cytosol)

26. Dihydroorotate oxidase (133)
   DIHOROT + MK <-> MKH2 + Orotate  (cytosol)

27. Butyryl-CoA dehydrogenase (413)
   MB2COA + MK <-> MKH2 + TIGCOA  (cytosol)

28. Butyryl-CoA dehydrogenase (421)
   MB3COA + MK <-> MCROTCOA + MKH2  (cytosol)

29. Enoyl-CoA hydratase (422)
   MCROTCOA + H2O <-> ISOVALCOA  (cytosol)

30. Methylcrotonyl-CoA carboxylase (423)
   ATP + H2CO3 + MCROTCOA <-> ADP + PI + T3METGLUCOA  (cytosol)

31. putative enoyl-CoA hydratase (424)
   T3METGLUCOA + H2O <-> HMGCOA  (cytosol)

32. Hydroxymethylglutaryl-CoA lyase (425)
   HMGCOA <-> ACOA + KBUT  (cytosol)

33. acetate--CoA ligase (15)
   AC + ATP + COA <-> ACOA + AMP + PPi  (cytosol)

34. putative acetyl CoA carboxylase (alpha and beta subunits) (27)
   ACOA + ATP + H2CO3 + H <-> ADP + MALCOA + PI  (cytosol)

35. putative acetyl CoA carboxylase (alpha and beta subunits) (28)
   ACOA + CCCP + H <-> BCCP + MALCOA  (cytosol)

36. biotin-[acetyl-CoA carboxylase] synthetase (503)
   ACARB + B5AMP <-> AMP + BCCP  (cytosol)

37. biotin-carboxyl-carrier-protein:carbon-dioxide ligase (ADP-forming) (504)
   ATP + BCCP + H2CO3 <-> ADP + CCCP + PI  (cytosol)

38. unknown enzyme (587)
   H + NADPH + O2 + OPCOA <-> MALCOA + NADP + H2O  (cytosol)

39. actinorhodin polyketide beta-ketoacyl synthase (act1)
   ACOA + 8 MALCOA <-> C16H17O8 + 7 CO2 + 7 COA  (cytosol)

40. ketoacyl reductase (act2)
   C16H17O8 + 2 NADPH <-> C16H19O8 + 2 NADP  (cytosol)

41. ketoacyl reductase (act3)
   C16H19O8 + NADPH <-> C16H20O9 + NADP  (cytosol)

42. actinorhodin polyketide synthase  bifunctional cyclase/dehydratase (act4)
   C16H20O9 <-> C16H16O7 + 2 H2O  (cytosol)

43. cyclase (act5)
   C16H16O7 <-> C16H14O6_1 + H2O  (cytosol)

44. dehydrogenase (act6)
   C16H14O6_1 + 2 NADPH <-> C16H16O5 + 2 NADP  (cytosol)

45. hypothetical protein (act7)
   C16H16O5 + NAD + 0.5 O2 + H2O <-> C16H14O5 + H + NADH  (cytosol)

46. actinorhodin polyketide dimerase (act8)
   C16H14O5 + 2 NAD + H2O <-> C16H14O6 + 2 NADH  (cytosol)

47. actinorhodin polyketide dimerase (act9)
   2 C16H14O6 + NAD <-> C32H26O12 + H + NADH  (cytosol)

48. hypothetical protein (act)
   C32H26O12 + O2 <-> ACT  (cytosol)

49. [acyl-carrier-protein] S-malonyltransferase (679)
   Acyl carrier protein + MALCOA <-> COA + MALACP  (cytosol)

50. Butaryl-[acyl-carrier protein] synthesis (lumped reaction) (681)
   ACACP + MALACP + 2 NADPH <-> Acyl carrier protein + C040ACP + CO2 + 2 NADP  (cytosol)

51. Holo-[acyl-carrier protein] synthase (475)
   COA <-> Acyl carrier protein + PAP  (cytosol)

52. glycerol-3-phosphate O-acyltransferase (537)
   0.094 C140ACP + 0.294 C150ACP + 0.262 C160ACP + 0.293 C170ACP + 0.057 C181ACP + GL3P <-> Acyl carrier protein + AGL3P  (cytosol)

53. glycerone-phosphate O-acyltransferase (538)
   0.094 C140ACP + 0.294 C150ACP + 0.262 C160ACP + 0.293 C170ACP + 0.057 C181ACP + DHAP <-> Acyl carrier protein + ADHAP  (cytosol)

54. 1-acylglycerol-3-phosphate O-acyltransferase (541)
   AGL3P + 0.094 C140ACP + 0.294 C150ACP + 0.262 C160ACP + 0.293 C170ACP + 0.057 C181ACP <-> Acyl carrier protein + PHOSPHATIDATE  (cytosol)

55. 3-oxoacyl-[acyl-carrier-protein] synthase (680)
   ACOA + Acyl carrier protein <-> ACACP + COA  (cytosol)

56. Hexanoyl-[acyl-carrier protein] synthesis (lumped reaction) (682)
   ACACP + 2 MALACP + 4 NADPH <-> 2 Acyl carrier protein + C060ACP + 2 CO2 + 4 NADP  (cytosol)

57. Octanoyl-[acyl-carrier protein] synthesis (lumped reaction) (683)
   ACACP + 3 MALACP + 6 NADPH <-> 3 Acyl carrier protein + C080ACP + 3 CO2 + 6 NADP  (cytosol)

58. Decanoyl-[acyl-carrier protein] synthesis (lumped reaction) (684)
   ACACP + 4 MALACP + 8 NADPH <-> 4 Acyl carrier protein + C100ACP + 4 CO2 + 8 NADP  (cytosol)

59. Dodecanoyl-[acyl-carrier protein] synthesis (lumped reaction) (685)
   ACACP + 5 MALACP + 10 NADPH <-> 5 Acyl carrier protein + C120ACP + 5 CO2 + 10 NADP  (cytosol)

60. Tetradecanoyl-[acyl-carrier protein] synthesis (lumped reaction) (686)
   ACACP + 6 MALACP + 12 NADPH <-> 6 Acyl carrier protein + C140ACP + 6 CO2 + 12 NADP  (cytosol)

61. Hexadecanoyl-[acyl-carrier protein] synthesis (lumped reaction) (687)
   ACACP + 7 MALACP + 14 NADPH <-> 7 Acyl carrier protein + C160ACP + 7 CO2 + 14 NADP  (cytosol)

62. Oleoyl-[acyl-carrier protein] synthesis (lumped reaction) (688)
   ACACP + 8 MALACP + 15 NADPH <-> 8 Acyl carrier protein + C181ACP + 8 CO2 + 15 NADP  (cytosol)

63. [acyl-carrier-protein] S-malonyltransferase (689)
   Acyl carrier protein + PROPIONYLCOA <-> COA + PROPIONYLACP  (cytosol)

64. Pentadecanoyl-[acyl-carrier protein] synthesis (lumped reaction) (690)
   6 MALACP + 12 NADPH + PROPIONYLACP <-> 6 Acyl carrier protein + C150ACP + 6 CO2 + 12 NADP  (cytosol)

65. Heptadecanoyl-[acyl-carrier protein] synthesis (lumped reaction) (691)
   7 MALACP + 14 NADPH + PROPIONYLACP <-> 7 Acyl carrier protein + C170ACP + 7 CO2 + 14 NADP  (cytosol)

66. Hexanoyl-CoA:[acyl-carrier-protein] S-acetyltransferase (715)
   C060ACP + COA <-> Acyl carrier protein + C060COA  (cytosol)

67. triacylglycerol (TAG) synthesis (tag)
   0.05 C140ACP + 1.677 C150ACP + 0.421 C160ACP + 1.57 C170ACP + 0.014 C181ACP + 1.244 GL3P <-> 3.732 Acyl carrier protein + 1.244 PI + TAG  (cytosol)

68. small molecules pool (artificial reaction) (smole)
   0.012 Acyl carrier protein + 0.163 COA + 0.159 FAD + 0.274 FMN + 0.146 MK + 0.168 NADP + 0.188 NAD + 0.281 Tetrahydrofolate <-> SMALLMOLECULES  (cytosol)

69. BIOMASS SYNTHESIS (biomass)
   47 ATP + 0.044 CARBOHYDRATE + 0.036 Deoxyribonucleic acid + 0.11 PEPTIDOGLYCAN + 0.027 PHOSPHOLIPID + 0.412 Protein + 0.167 Ribonucleic acid + 0.03 SMALLMOLECULES + 0.018 TAG + 0.066 TEICH <-> 47 ADP + 47 PI  (cytosol)

70. hexanoyl-CoA synthesis (lumped reaction) (694)
   AACETYLCOA + ACOA + 4 NADH <-> C060COA + COA + 4 NAD  (cytosol)

71. acylCoA synthases (700)
   ATP + COA + Hexanoate <-> AMP + C060COA + PPi  (cytosol)

72. acyl-CoA dehydrogenase fadE1-36 AND enoyl-CoA hydratase/isomerase echA1-21 AND 3-hydroxyacyl-CoA dehydrogenase fadB2-5 AND acetyl-CoA C-acetyltransferase fadA2-16 (712)
   C080COA + COA + FAD + NAD <-> AACETYLCOA + C060COA + FADH2 + NADH  (cytosol)

73. 3-hydroxybutyryl-CoA dehydrogenase (406)
   H3BUTCOA + NAD <-> AACETYLCOA + H + NADH  (cytosol)

74. 3-hydroxybutyryl-CoA dehydrogenase (407)
   H3BUTCOA + NADP <-> AACETYLCOA + H + NADPH  (cytosol)

75. Acetoacetate--CoA ligase (410)
   ATP + COA + KBUT <-> AACETYLCOA + AMP + PPi  (cytosol)

76. 3-oxoacid CoA-transferase scoA, scoB (411)
   KBUT + SUCCOA <-> AACETYLCOA + SUCC  (cytosol)

77. acetoacetyl-CoA thiolase (692)
   2 ACOA <-> AACETYLCOA + COA  (cytosol)

78. butanoyl-CoA synthesis (lumped reaction) (693)
   AACETYLCOA + 2 NADH <-> C040COA + 2 NAD  (cytosol)

79. acyl-CoA dehydrogenase fadE1-36 AND enoyl-CoA hydratase/isomerase echA1-21 AND 3-hydroxyacyl-CoA dehydrogenase fadB2-5 AND acetyl-CoA C-acetyltransferase fadA2-17 (713)
   C060COA + COA + FAD + NAD <-> AACETYLCOA + C040COA + FADH2 + NADH  (cytosol)

80. octanoyl-CoA synthesis (lumped reaction) (695)
   AACETYLCOA + 2 ACOA + 6 NADH <-> C080COA + 2 COA + 6 NAD  (cytosol)

81. acylCoA synthases (701)
   ATP + COA + OCTANOATE <-> AMP + C080COA + PPi  (cytosol)

82. acyl-CoA dehydrogenase fadE1-36 AND enoyl-CoA hydratase/isomerase echA1-21 AND 3-hydroxyacyl-CoA dehydrogenase fadB2-5 AND acetyl-CoA C-acetyltransferase fadA2-15 (711)
   C100COA + COA + FAD + NAD <-> AACETYLCOA + C080COA + FADH2 + NADH  (cytosol)

83. decanoyl-CoA synthesis (lumped reaction) (696)
   AACETYLCOA + 3 ACOA + 8 NADH <-> C100COA + 3 COA + 8 NAD  (cytosol)

84. acylCoA synthases (702)
   ATP + COA + DECANOATE <-> AMP + C100COA + PPi  (cytosol)

85. acyl-CoA dehydrogenase fadE1-36 AND enoyl-CoA hydratase/isomerase echA1-21 AND 3-hydroxyacyl-CoA dehydrogenase fadB2-5 AND acetyl-CoA C-acetyltransferase fadA2-14 (710)
   C120COA + COA + FAD + NAD <-> AACETYLCOA + C100COA + FADH2 + NADH  (cytosol)

86. dodecanoyl-CoA synthesis (lumped reaction) (697)
   AACETYLCOA + 4 ACOA + 10 NADH <-> C120COA + 4 COA + 10 NAD  (cytosol)

87. acylCoA synthases (703)
   ATP + COA + DODECANOATE <-> AMP + C120COA + PPi  (cytosol)

88. acyl-CoA dehydrogenase fadE1-36 AND enoyl-CoA hydratase/isomerase echA1-21 AND 3-hydroxyacyl-CoA dehydrogenase fadB2-5 AND acetyl-CoA C-acetyltransferase fadA2-13 (709)
   C140COA + COA + FAD + NAD <-> AACETYLCOA + C120COA + FADH2 + NADH  (cytosol)

89. tetradecanoyl-CoA synthesis (lumped reaction) (698)
   AACETYLCOA + 5 ACOA + 12 NADH <-> C140COA + 5 COA + 12 NAD  (cytosol)

90. acylCoA synthases (704)
   ATP + COA + TETRADECANOATE <-> AMP + C140COA + PPi  (cytosol)

91. acyl-CoA dehydrogenase fadE1-36 AND enoyl-CoA hydratase/isomerase echA1-21 AND 3-hydroxyacyl-CoA dehydrogenase fadB2-5 AND acetyl-CoA C-acetyltransferase fadA2-12 (708)
   C160COA + COA + FAD + NAD <-> AACETYLCOA + C140COA + FADH2 + NADH  (cytosol)

92. hexadecanoyl-CoA synthesis (lumped reaction) (699)
   AACETYLCOA + 6 ACOA + 14 NADH <-> C160COA + 6 COA + 14 NAD  (cytosol)

93. acylCoA synthases (705)
   ATP + COA + HEXADECANOATE <-> AMP + C160COA + PPi  (cytosol)

94. acylCoA synthases (706)
   ATP + COA + HEPTADECANOATE <-> AMP + C160COA + PPi  (cytosol)

95. acyl-CoA dehydrogenase fadE1-36 AND enoyl-CoA hydratase/isomerase echA1-21 AND 3-hydroxyacyl-CoA dehydrogenase fadB2-5 AND acetyl-CoA C-acetyltransferase fadA2-12 (707)
   C170COA + COA + FAD + NAD <-> AACETYLCOA + C160COA + FADH2 + NADH  (cytosol)

96. acyl-CoA dehydrogenase fadE1-36 AND enoyl-CoA hydratase/isomerase echA1-21 AND 3-hydroxyacyl-CoA dehydrogenase fadB2-5 AND acetyl-CoA C-acetyltransferase fadA2-18 (714)
   C040COA + COA + FAD + NAD <-> 2 AACETYLCOA + FADH2 + NADH  (cytosol)

97. Isocitrate lyase (36)
   THISOCIT <-> Glyoxalate + SUCC  (cytosol)

98. Ureidoglycolate hydrolase (220)
   UGLYCOLATE + H2O <-> CO2 + Glyoxalate + 2 NH3  (cytosol)

99. 4-hydroxy-2-oxoglutarate aldolase (365)
   HYDROXYAKG <-> Glyoxalate + PYR  (cytosol)

100. Tartronate-semialdehyde synthase (556)
   2 Glyoxalate <-> CO2 + TARTALD  (cytosol)

101. hydroxypyruvate isomerase (555)
   HYDROXYPYRUVATE <-> TARTALD  (cytosol)

102. 2-hydroxy-3-oxopropionate reductase (557)
   H + NADPH + TARTALD <-> DGLYCERATE + NADP  (cytosol)

103. Glycerate kinase (324)
   ATP + DGLYCERATE <-> ADP + 3-Phosphoglycerate  (cytosol)

104. Phosphoglycerate mutase (11)
   3-Phosphoglycerate <-> PG2  (cytosol)

105. Phosphopyruvate hydratase (12)
   PG2 <-> PEP + H2O  (cytosol)

106. Pyruvate kinase (13)
   ADP + PEP <-> ATP + PYR  (cytosol)

107. D-lactate dehydrogenase (14)
   H + NADH + PYR <-> LAC + NAD  (cytosol)

108. Malate dehydrogenase (oxaloacetate decarboxylating) (16)
   L-Malate + NAD <-> CO2 + H + NADH + PYR  (cytosol)

109. Malate dehydrogenase (oxaloacetate decarboxylating) (NADP+) (17)
   L-Malate + NADP <-> CO2 + H + NADPH + PYR  (cytosol)

110. Pyruvate,water dikinase (18)
   ATP + PYR + H2O <-> AMP + PEP + PI  (cytosol)

111. Pyruvate,phosphate dikinase (19)
   ATP + PI + PYR <-> AMP + PEP + PPi  (cytosol)

112. Phosphoenolpyruvate carboxylase (20)
   CO2 + PEP + H2O <-> OXACET + PI  (cytosol)

113. Phosphoenolpyruvate carboxykinase (ATP) (21)
   ATP + OXACET <-> ADP + CO2 + PEP  (cytosol)

114. Phosphoenolpyruvate carboxykinase (GTP) (30)
   CO2 + GDP + PEP <-> GTP + OXACET  (cytosol)

115. Pyruvate carboxylase (29)
   ATP + H2CO3 + PYR <-> ADP + OXACET + PI  (cytosol)

116. Citrate (si)-synthase (31)
   ACOA + OXACET + H2O <-> Citrate + COA  (cytosol)

117. Citrate lyase (32)
   Citrate <-> AC + OXACET  (cytosol)

118. Pyruvate dehydrogenase (cytochrome) (25)
   PYR + UBIQON + H2O <-> AC + CO2 + UBIQOL  (cytosol)

119. Aldehyde dehydrogenase (NAD+) (26)
   ACAL + NAD + H2O <-> AC + H + NADH  (cytosol)

120. Cysteine synthase (293)
   ASER + H2S <-> AC + L-Cysteine  (cytosol)

121. N-acetylglucosamine-6-phosphate deacetylase (458)
   NADGLUCOSA6P + H2O <-> AC + GA6P  (cytosol)

122. Acetate kinase (559)
   ACETYLEP + ADP <-> AC + ATP  (cytosol)

123. Acylphosphatase (560)
   AC + PI <-> ACETYLEP + H2O  (cytosol)

124. Phosphate acetyltransferase (558)
   ACOA + PI <-> ACETYLEP + COA  (cytosol)

125. S-adenosyl-L-methionine:precorrin-5 C1-methyltransferase (660)
   PRECORRIN5 + SAMET + H2O <-> AC + AHOMOCYC + PRCN  (cytosol)

126. L-homocysteine S-methyltransferase (321)
   HOMOCYC + SAMET <-> AHOMOCYC + L-Methionine  (cytosol)

127. Adenosylhomocysteinase (374)
   AHOMOCYC + H2O <-> ADN + HOMOCYC  (cytosol)

128. Adenosine kinase (184)
   ADN + ATP <-> ADP + AMP  (cytosol)

129. Adenosine kinase (185)
   AMP + H2O <-> ADN + PI  (cytosol)

130. Purine-nucleoside phosphorylase (209)
   ADN + PI <-> AD + R1P  (cytosol)

131. Thymidine phosphorylase (193)
   DA + PI <-> AD + DR1P  (cytosol)

132. Hypoxanthine phosphoribosyltransferase (202)
   AD + PRPP <-> AMP + PPi  (cytosol)

133. Adenine phosphoribosyltransferase (210)
   AD + PRPP <-> AMP + PPi  (cytosol)

134. methylthio-D-ribosyltransferase (378)
   MTADENOSINE + PI <-> AD + MTRP  (cytosol)

135. Spermidine synthase (379)
   MTRP <-> MTRIP  (cytosol)

136. Phosphoglucomutase dr1p (56)
   DR1P <-> R5P  (cytosol)

137. ribokinase (53)
   ATP + RIB <-> ADP + R5P  (cytosol)

138. Phosphoglucomutase r1p (57)
   R1P <-> R5P  (cytosol)

139. Ribose 5-phosphate epimerase (62)
   RIBUL1P <-> R5P  (cytosol)

140. ribose-phosphate diphosphokinase (173)
   ATP + R5P <-> AMP + PRPP  (cytosol)

141. Orotate phosphoribosyltransferase (135)
   Orotate + PRPP <-> ORO5P + PPi  (cytosol)

142. Orotidine-5'-phosphate decarboxylase (136)
   ORO5P <-> CO2 + UMP  (cytosol)

143. cytidylate kinase (137)
   ATP + UMP <-> ADP + UDP  (cytosol)

144. ADDED (138)
   GTP + URI <-> GDP + UMP  (cytosol)

145. Adenosine kinase (139)
   UMP + H2O <-> PI + URI  (cytosol)

146. Uridine phosphorylase (140)
   PI + URI <-> R1P + URA  (cytosol)

147. Thymidine phosphorylase (191)
   INS + PI <-> HYXN + R1P  (cytosol)

148. Thymidine phosphorylase (192)
   DIN + PI <-> DR1P + HYXN  (cytosol)

149. Thymidine phosphorylase (171)
   DT + PI <-> DR1P + Thymine  (cytosol)

150. Purine-nucleoside phosphorylase (206)
   DR1P + GN <-> DG + PI  (cytosol)

151. Guanosine kinase (190)
   dGMP + H2O <-> DG + PI  (cytosol)

152. Deoxyguanosinetriphosphate triphosphohydrolase (222)
   dGTP + H2O <-> DG + Triphosphate  (cytosol)

153. Deoxyguanosinetriphosphate triphosphohydrolase (221)
   GTP + H2O <-> GSN + Triphosphate  (cytosol)

154. Guanosine kinase (187)
   GMP + H2O <-> GSN + PI  (cytosol)

155. Purine-nucleoside phosphorylase (208)
   GSN + PI <-> GN + R1P  (cytosol)

156. Xanthine-guanine phosphoribosyltransferase (204)
   GN + PRPP <-> GMP + PPi  (cytosol)

157. ucleoside triphosphate pyrophosphohydrolase (156)
   GTP + H2O <-> GMP + PPi  (cytosol)

158. GMP synthetase (glutamine-hydrolysing) (194)
   ATP + L-Glutamine + H2O + XNSN5P <-> AMP + L-Glutamate + GMP + PPi  (cytosol)

159. CTP synthetase (142)
   ATP + L-Glutamine + UTP + H2O <-> ADP + CTP + L-Glutamate + PI  (cytosol)

160. CTP synthetase (143)
   ATP + NH3 + UTP <-> ADP + CTP + PI  (cytosol)

161. nucleoside-diphosphate kinase (144)
   ADP + CTP <-> ATP + CDP  (cytosol)

162. ribonucleoside-diphosphate reductase (145)
   CDP + RThioredoxin <-> dCDP + OXTHIOREDOXIN + H2O  (cytosol)

163. nucleoside-diphosphate kinase (147)
   ATP + dCDP <-> ADP + dCTP  (cytosol)

164. dCTP deaminase (150)
   dCTP + H2O <-> dUTP + NH3  (cytosol)

165. dUTP pyrophosphatase (159)
   dUTP + H2O <-> dUMP + PPi  (cytosol)

166. thymidine kinase (148)
   ATP + DU <-> ADP + dUMP  (cytosol)

167. thymidylate synthase (162)
   dUMP + FADH2 + METHTHF <-> DTMP + FAD + Tetrahydrofolate  (cytosol)

168. ucleoside triphosphate pyrophosphohydrolase (151)
   DTTP + H2O <-> DTMP + PPi  (cytosol)

169. Thymidylate kinase (161)
   ATP + DTMP <-> ADP + DTDP  (cytosol)

170. Nucleoside-diphosphate kinase (160)
   ATP + DTDP <-> ADP + DTTP  (cytosol)

171. glucose-1-phosphate cytidylyltransferase (101)
   DTTP + GLC1P <-> PPi + TDPDGLUCOSE  (cytosol)

172. UDP-glucose 4-epimerase (102)
   TDPDGLUCOSE <-> TDPGAL  (cytosol)

173. DNA synthesis (lumped reaction) (dna)
   4.4 ATP + 0.448 dATP + 1.169 dCTP + 1.169 dGTP + 0.448 DTTP <-> 4.4 ADP + Deoxyribonucleic acid + 4.4 PI + 3.236 PPi  (cytosol)

174. Adenosine kinase (166)
   DTMP + H2O <-> DT + PI  (cytosol)

175. Thymidine kinase (170)
   ATP + DT <-> ADP + dTMP  (cytosol)

176. Thymidylate kinase (163)
   ATP + dTMP <-> ADP + dTDP  (cytosol)

177. Phosphoribosylaminoimidazolecarboxamide formyltransferase (182)
   AICAR + F10THF <-> PRIBFCARBOXAMIDE + Tetrahydrofolate  (cytosol)

178. IMP cyclohydrolase (183)
   PRIBFCARBOXAMIDE <-> IMP + H2O  (cytosol)

179. ucleoside triphosphate pyrophosphohydrolase (157)
   ITP + H2O <-> IMP + PPi  (cytosol)

180. Inosine kinase (188)
   IMP + H2O <-> INS + PI  (cytosol)

181. Adenosine deaminase (211)
   ADN + H2O <-> INS + NH3  (cytosol)

182. Hypoxanthine phosphoribosyltransferase (203)
   HYXN + PRPP <-> IMP + PPi  (cytosol)

183. adenylosuccinate synthetase (226)
   ASP + GTP + IMP <-> Adenylosuccinate + GDP + PI  (cytosol)

184. Adenylosuccinate lyase (227)
   Adenylosuccinate <-> AMP + Fumarate  (cytosol)

185. Succinate dehydrogenase (42)
   FADH2 + Fumarate <-> FAD + SUCC  (cytosol)

186. Succinate--CoA ligase (ADP-forming) (41)
   ADP + PI + SUCCOA <-> ATP + COA + SUCC  (cytosol)

187. Succinate dehydrogenase (43)
   Fumarate + UBIQOL <-> SUCC + UBIQON  (cytosol)

188. Succinyl-diaminopimelate desuccinylase (314)
   NSUC26DAP + H2O <-> DAPIM + SUCC  (cytosol)

189. Diaminopimelate epimerase (315)
   DAPIM <-> MDAPIM  (cytosol)

190. Diaminopimelate decarboxylase (316)
   MDAPIM <-> CO2 + L-Lysine  (cytosol)

191. lysine decarboxylase (397)
   L-Lysine <-> CADA + CO2  (cytosol)

192. cadaverine aminotransferase (398)
   AKG + CADA <-> L-Glutamate + PIPER + H2O  (cytosol)

193. Amidophosphoribosyltransferase (174)
   L-Glutamine + PRPP + H2O <-> BRIBAMINP + L-Glutamate + PPi  (cytosol)

194. Phosphoribosylamine--glycine ligase (175)
   ATP + BRIBAMINP + Glycine <-> ADP + PI + PRGLYCINEAMIDE  (cytosol)

195. Phosphoribosylglycinamide formyltransferase (527)
   F10THF + PRGLYCINEAMIDE <-> RFGLYCINEAMIDEP + Tetrahydrofolate  (cytosol)

196. phosphoribosylformylglycinamidine synthetase (176)
   ATP + L-Glutamine + RFGLYCINEAMIDEP + H2O <-> ADP + L-Glutamate + PI + PRFGLYCINEAMIDE  (cytosol)

197. Branched-chain amino acid aminotransferase (268)
   L-Glutamate + KISOVALERATE <-> AKG + L-Valine  (cytosol)

198. Isocitrate dehydrogenase (NADP+) (37)
   NADP + THISOCIT <-> AKG + CO2 + H + NADPH  (cytosol)

199. Oxoglutarate dehydrogenase (lipoamide) (38)
   AKG + Lipoamide <-> CO2 + SSUCDLIPOAMIDE  (cytosol)

200. Dihydrolipoamide S-succinyltransferase (39)
   COA + SSUCDLIPOAMIDE <-> DHLAMIDE + SUCCOA  (cytosol)

201. Dihydrolipoamide dehydrogenase (391)
   DHLAMIDE + NAD <-> 2 H + Lipoamide + NADH  (cytosol)

202. pyruvate dehydrogenase (acetyl-transferring) (561)
   Lipoamide + PYR <-> ADLIPO + CO2  (cytosol)

203. dihydrolipoyllysine-residue acetyltransferase (562)
   ADLIPO + COA <-> ACOA + DHLAMIDE  (cytosol)

204. 2-isopropylmalate synthase (275)
   ACOA + KISOVALERATE <-> CHISOCARPOATE + COA  (cytosol)

205. 3-isopropylmalate dehydratase (276)
   CHISOCARPOATE + H2O <-> THCISOCAPROATE  (cytosol)

206. 3-isopropylmalate dehydrogenase (277)
   NAD + THCISOCAPROATE <-> CMO + H + NADH  (cytosol)

207. spontaneous (278)
   CMO <-> CO2 + MPENTANOATE  (cytosol)

208. Branched-chain amino acid aminotransferase (279)
   L-Glutamate + MPENTANOATE <-> AKG + L-Leucine  (cytosol)

209. 2-oxoglutarate synthase (40)
   AKG + COA + 2 FERI <-> CO2 + 2 FERO + 2 H + SUCCOA  (cytosol)

210. 3-methyl-2-oxobutanoate dehydrogenase (lipoamide) (412)
   COA + 2 FERI + KMVALERATE <-> CO2 + 2 FERO + 2 H + MB2COA  (cytosol)

211. 3-methyl-2-oxobutanoate dehydrogenase (lipoamide) (420)
   COA + 2 FERI + MPENTANOATE <-> CO2 + 2 FERO + 2 H + MB3COA  (cytosol)

212. 3-methyl-2-oxobutanoate dehydrogenase (lipoamide) (426)
   COA + 2 FERI + KISOVALERATE <-> CO2 + 2 FERO + H + ISOBUTCOA  (cytosol)

213. nitrite/sulphite reductase (601)
   6 FERO + NO2 + 2 H2O <-> 6 FERI + 7 H + NH3  (cytosol)

214. putative ferredoxin/ferredoxin-NADP reductase (676)
   FERO + NADP <-> FERI + H + NADPH  (cytosol)

215. Butyryl-CoA dehydrogenase (427)
   ISOBUTCOA + MK <-> MCCOA + MKH2  (cytosol)

216. Enoyl-CoA hydratase (428)
   MCCOA + H2O <-> HISOBUTCOA  (cytosol)

217. 3-hydroxyisobutyryl-CoA hydrolase (429)
   HISOBUTCOA + H2O <-> COA + HISOBUT  (cytosol)

218. 3-hydroxyacyl-CoA dehydrogenase (430)
   HISOBUT + NAD <-> H + MMALONATEALD + NADH  (cytosol)

219. Methylmalonate-semialdehyde dehydrogenase (acylating) (431)
   COA + MMALONATEALD + NAD <-> CO2 + H + NADH + PROPIONYLCOA  (cytosol)

220. Acetyl-CoA C-acyltransferase (416)
   COA + MAACOA <-> ACOA + PROPIONYLCOA  (cytosol)

221. Amino-acid N-acetyltransferase (280)
   ACOA + L-Glutamate <-> AGLU + COA  (cytosol)

222. Acetylglutamate kinase (281)
   AGLU + ATP <-> ADP + NAGLUP  (cytosol)

223. N-acetyl-gamma-glutamyl-phosphate reductase (282)
   H + NADPH + NAGLUP <-> NADP + NAGLUSALD + PI  (cytosol)

224. Acetylornithine aminotransferase (283)
   L-Glutamate + NAGLUSALD <-> AKG + NAACORN  (cytosol)

225. Branched-chain amino acid aminotransferase (274)
   L-Glutamate + KMVALERATE <-> AKG + L-Isoleucine  (cytosol)

226. Aspartate aminotransferase (291)
   L-Glutamate + OXACET <-> AKG + ASP  (cytosol)

227. Glutamate dehydrogenase (NADP+) (295)
   AKG + H + NADPH + NH3 <-> L-Glutamate + NADP + H2O  (cytosol)

228. Glutamate N-acetyltransferase (284)
   L-Glutamate + NAACORN <-> AGLU + ORN  (cytosol)

229. Ornithine carbamoyltransferase (285)
   CARBAMOYLP + ORN <-> CITR + PI  (cytosol)

230. argininosuccinate synthetase (286)
   ASP + ATP + CITR <-> AMP + ARGSUCC + PPi  (cytosol)

231. Argininosuccinate lyase (287)
   ARGSUCC <-> L-Arginine + Fumarate  (cytosol)

232. Arginine deiminase (359)
   L-Arginine + H2O <-> CITR + NH3  (cytosol)

233. Arginine decarboxylase (361)
   L-Arginine <-> Agmatine + CO2  (cytosol)

234. Agmatinase (362)
   Agmatine + H2O <-> Putrescine + Urea  (cytosol)

235. Ornithine decarboxylase (437)
   ORN <-> CO2 + Putrescine  (cytosol)

236. Spermidine synthase (438)
   Putrescine + SAMETA <-> H + MTADENOSINE + Spermidine  (cytosol)

237. Spermidine synthase (377)
   H + MTADENOSINE + Spermine <-> SAMETA + Spermidine  (cytosol)

238. Adenosylmethionine decarboxylase (439)
   H + SAMET <-> CO2 + SAMETA  (cytosol)

239. Allantoicase (219)
   Allantoate + H2O <-> UGLYCOLATE + Urea  (cytosol)

240. Urease (360)
   Urea + H2O <-> CO2 + 2 NH3  (cytosol)

241. protein synthesis (lumped reaction) (protein)
   1.35 ALA + 0.352 L-Arginine + 0.394 L-Asparagine + 0.391 ASP + 40 ATP + 0.165 L-Cysteine + 0.382 L-Glutamine + 0.379 L-Glutamate + 2.015 Glycine + 0.131 L-Histidine + 0.477 L-Isoleucine + 0.742 L-Leucine + 0.499 L-Lysine + 0.221 L-Methionine + 0.238 L-Phenylalanine + 0.422 L-Proline + 0.459 L-Serine + 0.465 L-Threonine + 0.059 L-Tryptophan + 0.159 L-Tyrosine + 0.797 L-Valine <-> 40 ADP + 40 PI + Protein  (cytosol)

242. Fumarate hydratase (44)
   Fumarate + H2O <-> L-Malate  (cytosol)

243. Malate dehydrogenase (45)
   L-Malate + NAD <-> H + NADH + OXACET  (cytosol)

244. L-aspartate oxidase (264)
   ASP + O2 + H2O <-> H2O2 + NH3 + OXACET  (cytosol)

245. malate synthase (624)
   ACOA + Glyoxalate + H2O <-> COA + L-Malate  (cytosol)

246. Adenylosuccinate lyase (180)
   PR4SAIMID <-> AICAR + Fumarate  (cytosol)

247. Adenine phosphoribosyltransferase (181)
   AIC + PRPP <-> AICAR + PPi  (cytosol)

248. imidazole glycerol phosphate synthase (305)
   L-Glutamine + PRIBULOFAICARP <-> AICAR + DEIGP + L-Glutamate  (cytosol)

249. Imidazoleglycerol-phosphate dehydratase (306)
   DEIGP <-> IACETOLP + H2O  (cytosol)

250. Histidinol-phosphate aminotransferase (307)
   L-Glutamate + IACETOLP <-> AKG + HISTIDINOLP  (cytosol)

251. glutamate synthase (NADPH) (296)
   2 L-Glutamate + NAD <-> AKG + L-Glutamine + H + NADH  (cytosol)

252. glutamate synthase (NADPH) (297)
   AKG + L-Glutamine + H + NADPH <-> 2 L-Glutamate + NADP  (cytosol)

253. Glutamate--ammonia ligase (294)
   ATP + L-Glutamate + NH3 <-> ADP + L-Glutamine + PI  (cytosol)

254. Glutaminase (299)
   L-Glutamine + H2O <-> L-Glutamate + NH3  (cytosol)

255. aminotransferase AlaT (298)
   AKG + ALA <-> L-Glutamate + PYR  (cytosol)

256. Succinyldiaminopimelate aminotransferase (313)
   L-Glutamate + NSUC2A6KP <-> AKG + NSUC26DAP  (cytosol)

257. Phosphoserine aminotransferase (326)
   L-Glutamate + HPYRP <-> AKG + SER3P  (cytosol)

258. Tyrosine aminotransferase (350)
   AKG + L-Tyrosine <-> L-Glutamate + PHPPYR  (cytosol)

259. Glutamate 5-kinase (328)
   ATP + L-Glutamate <-> ADP + GLU5P  (cytosol)

260. Glutamate-5-semialdehyde dehydrogenase (329)
   GLU5P + H + NADPH <-> GGSALD + NADP + PI  (cytosol)

261. spontaneous (330)
   GGSALD <-> P5C + H2O  (cytosol)

262. pyrroline-5-carboxylate reductase (331)
   NADH + NADPH + P5C <-> NADP + NAD + L-Proline  (cytosol)

263. peptide synthase (red6)
   ATP + L-Proline <-> ADP + PI + oPROCT  (cytosol)

264. acyl-CoA dehydrogenase (red7)
   oPROCT <-> oPYRROLECT  (cytosol)

265. polyketide synthase RedX (red8)
   oPYRROLECT <-> xksPYRROLECT  (cytosol)

266. 8-amino-7-oxononanoate synthase (red9)
   xksPYRROLECT <-> CO2 + nACPPKT  (cytosol)

267. 8-amino-7-oxononanoate synthase (red10)
   L-Serine + nACPPKT <-> CO2 + HBM  (cytosol)

268. RedV protein (red11)
   HBM + NADP <-> HBC + NADPH  (cytosol)

269. hypothetical protein (red12)
   HBC + SAMET <-> AHOMOCYC + MBC  (cytosol)

270. SAM-dependent methyltransferase (375)
   Cytosine + SAMET <-> AHOMOCYC + M5CSN  (cytosol)

271. demethylmenaquinone methyltransferase (621)
   DMK + SAMET <-> AHOMOCYC + MKH2  (cytosol)

272. uroporphyrin-III methyltransferase (652)
   SAMET + UROPORPHYRINOGEN3 <-> AHOMOCYC + PRECORRIN1  (cytosol)

273. uroporphyrin-III methyltransferase (653)
   PRECORRIN1 + SAMET <-> AHOMOCYC + DSHCLORIN  (cytosol)

274. Precorrin-2 C20-methyltransferase (656)
   DSHCLORIN + SAMET <-> AHOMOCYC + PRECORRIN3A  (cytosol)

275. Precorrin-3B C17-methyltransferase (658)
   PRECORRIN3B + SAMET <-> AHOMOCYC + PRECORRIN4B  (cytosol)

276. Precorrin-4 C11-methyltransferase (659)
   PRECORRIN4B + SAMET <-> AHOMOCYC + PRECORRIN5  (cytosol)

277. Precorrin-6Y C5,15-methyltransferase (decarboxylating) (662)
   PRECORRIN6B + 2 SAMET <-> 2 AHOMOCYC + CO2 + PRECORRIN8X  (cytosol)

278. Precorrin-8X methylmutase (663)
   PRECORRIN8X <-> HGBYRINATE  (cytosol)

279. Hydrogenobyrinic acid a,c-diamide synthase (glutamine-hydrolyzing) (664)
   2 ATP + 2 L-Glutamine + HGBYRINATE + 2 H2O <-> 2 ADP + 2 L-Glutamate + HGBYRINATED + 2 PI  (cytosol)

280. Anthranilate synthase (338)
   Chorismate + L-Glutamine <-> AN + L-Glutamate + PYR  (cytosol)

281. Anthranilate phosphoribosyltransferase (339)
   AN + PRPP <-> N5PRANTHRA + PPi  (cytosol)

282. Phosphoribosylanthranilate isomerase (340)
   N5PRANTHRA <-> CPADRIBULOSEP  (cytosol)

283. indole-3-glycerol-phosphate synthase (341)
   CPADRIBULOSEP <-> CO2 + I3GLP + H2O  (cytosol)

284. Tryptophan synthase alpha subunit (342)
   I3GLP + L-Serine <-> Glyceraldehyde3-phosphate + L-Tryptophan + H2O  (cytosol)

285. Glyceraldehyde 3-phosphate dehydrogenase (phosphorylating) (10)
   Glyceraldehyde3-phosphate + NAD + PI <-> 1,3-Bisphospho-D-glycerate + H + NADH  (cytosol)

286. Phosphoglycerate kinase (22)
   ATP + 3-Phosphoglycerate <-> ADP + 1,3-Bisphospho-D-glycerate  (cytosol)

287. Deoxyribose-phosphate aldolase (55)
   DR5P <-> ACAL + Glyceraldehyde3-phosphate  (cytosol)

288. alcohol dehydrogenase (23)
   ACAL + H + NADH <-> ETH + NAD  (cytosol)

289. Alcohol dehydrogenase (NADP+) (24)
   ETH + NADP <-> ACAL + H + NADPH  (cytosol)

290. L-Allothreonine acetaldehyde-lyase (290)
   ACAL + Glycine <-> L-Threonine  (cytosol)

291. Threonine dehydratase (270)
   L-Threonine <-> NH3 + OXOBUTANOATE  (cytosol)

292. Acetolactate synthase (271)
   OXOBUTANOATE + PYR <-> AHBUT + CO2  (cytosol)

293. Ketol-acid reductoisomerase (272)
   AHBUT + H + NADPH <-> KMV + NADP  (cytosol)

294. Dihydroxy-acid dehydratase (273)
   KMV <-> KMVALERATE + H2O  (cytosol)

295. Cystathionine gamma-lyase (336)
   CYSTATHIONINE + H2O <-> L-Cysteine + NH3 + OXOBUTANOATE  (cytosol)

296. cystathionine gamma-synthase (319)
   L-Cysteine + OSUCHSER <-> CYSTATHIONINE + SUCC  (cytosol)

297. Cystathionine beta-lyase (318)
   CYSTATHIONINE + H2O <-> HOMOCYC + NH3 + PYR  (cytosol)

298. cystathionine gamma-synthase (320)
   H2S + OSUCHSER <-> HOMOCYC + SUCC  (cytosol)

299. 5-methyltetrahydrofolate--homocysteine S-methyltransferase (322)
   HOMOCYC + MTHF <-> L-Methionine + Tetrahydrofolate  (cytosol)

300. 5-methyltetrahydropteroyltriglutamate--homocysteine S-methyltransferase (323)
   HOMOCYC + M5THTGLU <-> L-Methionine + THTGLU  (cytosol)

301. Methionine adenosyltransferase (373)
   ATP + L-Methionine + H2O <-> PI + PPi + SAMET  (cytosol)

302. Adenosylmethionine--8-amino-7-oxononanoate aminotransferase (499)
   A8OXO7NONANOATE + SAMET <-> 7-8-Diaminononanoate + SA4M2OXBUTANOATE  (cytosol)

303. dethiobiotin synthetase (500)
   ATP + CO2 + 7-8-Diaminononanoate <-> ADP + Dethiobiotin + PI  (cytosol)

304. biotin synthase (501)
   Dethiobiotin + 2 SAMET + S <-> BIOT + 2 5'-Deoxyadenosine + 2 L-Methionine  (cytosol)

305. biotin-[acetyl-CoA carboxylase] synthetase (502)
   ATP + BIOT <-> B5AMP + PPi  (cytosol)

306. putative oxygen-independent coproporphyrinogen III oxidase (647)
   COPROPORPHYRINOGEN3 + 2 SAMET <-> 2 5'-Deoxyadenosine + 2 CO2 + 2 L-Methionine + ProtoporphyrinogenIX  (cytosol)

307. Protoporphyrinogen oxidase (648)
   3 O2 + 2 ProtoporphyrinogenIX <-> 2 PROTOPORPHYRIN9 + 6 H2O  (cytosol)

308. Ferrochelatase (649)
   FE + PROTOPORPHYRIN9 <-> 2 H + PROTOHEME  (cytosol)

309. cytochrome oxidase assembly factor (650)
   FARPP + PROTOHEME + H2O <-> HEMEO + PPi  (cytosol)

310. cytochrome oxidase assembly factor (651)
   HEMEO <-> HEME  (cytosol)

311. Glycine hydroxymethyltransferase (300)
   L-Serine + Tetrahydrofolate <-> Glycine + METHTHF + H2O  (cytosol)

312. Glycine C-acetyltransferase (386)
   AOXOBUT + COA <-> ACOA + Glycine  (cytosol)

313. Serine O-acetyltransferase (292)
   ACOA + L-Serine <-> ASER + COA  (cytosol)

314. acetyltransferase (442)
   ACOA + LIBUTANOATE <-> COA + NADBUT  (cytosol)

315. L-ectoine synthase (443)
   NADBUT <-> Ectoine + H2O  (cytosol)

316. methylmalonic acid semialdehyde dehydrogenase (455)
   COA + MSALD + NAD <-> ACOA + CO2 + H + NADH  (cytosol)

317. Glucosamine-1-phosphate N-acetyltransferase (460)
   ACOA + GLUCOSAMINE1P <-> COA + NADGLUCOSA1P  (cytosol)

318. UDP-N-acetylglucosamine pyrophosphorylase (461)
   NADGLUCOSA1P + UTP <-> PPi + UDPNAG  (cytosol)

319. UDP-N-acetylglucosamine 1-carboxyvinyltransferase (462)
   PEP + UDPNAG <-> PI + UDPACCVGLUCOS  (cytosol)

320. UDP-N-acetylmuramate dehydrogenase (463)
   H + NADPH + UDPACCVGLUCOS <-> NADP + UDPNAM  (cytosol)

321. UDP-N-acetylmuramate--alanine ligase (464)
   ALA + ATP + UDPNAM <-> ADP + PI + UDPACMURALA  (cytosol)

322. UDP-N-acetylmuramoylalanine--D-glutamate ligase (466)
   ATP + L-Glutamate + UDPACMURALA <-> ADP + PI + UDPAAGLU  (cytosol)

323. UDP-N-acetylmuramoylalanyl-D-glutamate--2,6-diaminopimelate ligase (467)
   ATP + MDAPIM + UDPAAGLU <-> ADP + H + PI + UDPAAGMDHDIOATE  (cytosol)

324. peptidoglycan synthesis (lumped reaction) (pepgly)
   1.9 ALAALA [cytosol] + 0.95 ALA [cytosol] + 5.026 ATP [cytosol] + 1.014 GLU [cytosol] + 0.973 Glycine [cytosol] + 1.14 MDAPIM [cytosol] + 1.197 UDPNAG [cytosol] + 1.007 UDPNAM [cytosol] <-> 5.026 ADP [cytosol] + 0.95 DALA [extracellular] + PEPTIDOGLYCAN [cytosol] + 5.026 PI [cytosol] + 1.197 UDP [cytosol] + 1.007 UMP [cytosol]

325. ucleoside triphosphate pyrophosphohydrolase (158)
   UTP + H2O <-> PPi + UMP  (cytosol)

326. Uracil phosphoribosyltransferase (172)
   PRPP + URA <-> PPi + UMP  (cytosol)

327. teichoic acid biosynthesis (teich)
   0.129 ATP + 0.129 L-Lysine + 0.518 POLYGP + 0.129 UDPNAG <-> 0.129 ADP + 0.129 PI + TEICH + 0.129 UDP  (cytosol)

328. polysaccharide biosynthesis (polysach)
   3.794 UDPGAL + 1.897 UDPNAG <-> CARBOHYDRATE + 5.691 UDP  (cytosol)

329. acetyl-CoA acetyltransferase (594)
   COA + KADCOA <-> ACOA + SUCCOA  (cytosol)

330. 3-oxoacyl-(acyl carrier protein) synthase III (red1)
   ACOA + 5 MALCOA <-> 5 CO2 + 6 COA + qDDT  (cytosol)

331. polyketide synthase (red2)
   qDDT <-> CO2 + DDMT  (cytosol)

332. polyketide synthase (red3)
   DDMT <-> CO2 + KMT  (cytosol)

333. polyketide synthase (red4)
   Glycine + KMT <-> CO2 + KUDPYRROLE  (cytosol)

334. oxidoreductase (red5)
   KUDPYRROLE + NADPH <-> NADP + UDPYRROLE + H2O  (cytosol)

335. phosphoenolpyruvate-utilizing enzyme (red13)
   ATP + MBC + UDPYRROLE <-> ADP + PI + UP  (cytosol)

336. 2,3,4,5-tetrahydropyridine-2-carboxylate N-succinyltransferase (312)
   D1PDICARBOXYLATE + SUCCOA + H2O <-> COA + NSUC2A6KP  (cytosol)

337. homoserine O-succinyltransferase (317)
   HOMOSER + SUCCOA <-> COA + OSUCHSER  (cytosol)

338. cystathionine gamma-synthase (337)
   OSUCHSER + H2O <-> NH3 + OXOBUTANOATE + SUCC  (cytosol)

339. phosphate acetyltransferase (579)
   O2 + OXOBUTANOATE + PI <-> CO2 + PROPIONYLP + H2O  (cytosol)

340. acetate kinase (580)
   ADP + PROPIONYLP <-> ATP + PROPANOATE  (cytosol)

341. acetyl-CoA synthetase (581)
   ATP + PROPANOATE <-> PADNLT + PPi  (cytosol)

342. acetyl-CoA synthetase (582)
   COA + PADNLT <-> AMP + PROPIONYLCOA  (cytosol)

343. Propionyl-CoA carboxylase (417)
   ATP + H2CO3 + PROPIONYLCOA <-> ADP + PI + SMMCOA  (cytosol)

344. methylmalonyl-CoA epimerase (418)
   SMMCOA <-> MMCOA  (cytosol)

345. Methylmalonyl-CoA mutase (419)
   MMCOA <-> SUCCOA  (cytosol)